Drug: Spironolactone and hydrochlorothiazide
KEGG drug D10270
Also called: Aldactazide (TN)

Properties:
* Component: Spironolactone, Hydrochlorothiazide

Efficacy:
* Antihypertensive

Diseases:
* Nephrotic syndrome
* Essential hypertension

Classification:
* Anatomical Therapeutic Chemical (ATC) classification > C CARDIOVASCULAR SYSTEM > C03 DIURETICS > C03E DIURETICS AND POTASSIUM-SPARING AGENTS IN COMBINATION > C03EA Low-ceiling diuretics and potassium-sparing agents > C03EA01 Hydrochlorothiazide and potassium-sparing agents
* USP drug classification > Cardiovascular Agents > Cardiovascular Agents, Combinations > Hydrochlorothiazide/ Spironolactone

Comment:
* Treatment of edema associated with congestive heart failure, nephrotic syndrome, essential hypertension
* ATC code: C03EA01
* Product: D10270<US>

Cross-references:
* PubChem: 163312301
